Luteinizing Hormone
Rattus norvegicus, Comparative Toxicogenomics Database, MeSH D007986

Effects on cell and tissue processes:
- Butylated Hydroxyanisole inhibits the reaction [Luteinizing Hormone results in increased androgen biosynthetic process], in Testis (PMID 27388148)
- Luteinizing Hormone results in increased androgen biosynthetic process, in Testis (PMID 27388148)
- [Cadmium Chloride results in increased negative regulation of luteinizing hormone secretion] which results in decreased abundance of Luteinizing Hormone, in Testis (PMID 37972751)
- Luteinizing Hormone results in increased positive regulation of androgen secretion, in Leydig Cells (PMID 37419161)
- Trichlorfon inhibits the reaction [Luteinizing Hormone results in increased positive regulation of androgen secretion], in Leydig Cells (PMID 37419161)
- [Cadmium Chloride results in increased positive regulation of luteinizing hormone secretion] which results in increased abundance of Luteinizing Hormone, in Testis (PMID 37967787)
- [Sodium Selenite co-treated with coenzyme Q10] inhibits the reaction [[Cadmium Chloride results in increased positive regulation of luteinizing hormone secretion] which results in increased abundance of Luteinizing Hormone], in Testis (PMID 37967787)
- Luteinizing Hormone results in increased testosterone biosynthetic process, in Testis (PMID 27388148)
